RHEA:59432: 3-hydroxypropanal + NAD(+) + H2O = 3-hydroxypropanoate + NADH + 2 H(+)

Left side:
- 3-hydroxypropanal: CHEBI:17871; formula C3H6O2, charge 0; SMILES O=CCCO
- NAD(+) [NAD(1−)]: CHEBI:57540; formula C21H26N7O14P2, charge -1; SMILES NC(=O)c1ccc[n+]([C@@H]2O[C@H](COP(=O)([O-])OP(=O)([O-])OC[C@H]3O[C@@H](n4cnc5c(N)ncnc54)[C@H](O)[C@@H]3O)[C@@H](O)[C@H]2O)c1
- H2O [water]: CHEBI:15377; formula H2O, charge 0; SMILES O
Right side:
- 3-hydroxypropanoate [3-hydroxypropionate]: CHEBI:16510; formula C3H5O3, charge -1; SMILES O=C([O-])CCO
- NADH [NADH(2−)]: CHEBI:57945; formula C21H27N7O14P2, charge -2; SMILES NC(=O)C1=CN([C@@H]2O[C@H](COP(=O)([O-])OP(=O)([O-])OC[C@H]3O[C@@H](n4cnc5c(N)ncnc54)[C@H](O)[C@@H]3O)[C@@H](O)[C@H]2O)C=CC1
- 2 x H(+) [hydron]: CHEBI:15378; formula H, charge 1; SMILES [H+]
Reaction SMILES (left to right): [H]C(=O)CCO.NC(=O)C1=CC=C[N+]([C@@H]2O[C@H](COP(=O)([O-])OP(=O)([O-])OC[C@H]3O[C@@H](N4C=NC5=C4N=CN=C5N)[C@H](O)[C@@H]3O)[C@@H](O)[C@H]2O)=C1.[H]O[H]>>O=C([O-])CCO.NC(=O)C1=CN([C@@H]2O[C@H](COP(=O)([O-])OP(=O)([O-])OC[C@H]3O[C@@H](N4C=NC5=C4N=CN=C5N)[C@H](O)[C@@H]3O)[C@@H](O)[C@H]2O)C=CC1.[H+].[H+]
Status: approved, chemically balanced.
Gene Ontology function: GO:0004029 aldehyde dehydrogenase (NAD+) activity
Specific form of: an aldehyde + NAD(+) + H2O = a carboxylate + NADH + 2 H(+) (RHEA:16185)

Enzymes curated in Swiss-Prot (1 proteins, 1 organisms):
- Escherichia coli (strain K12): puuC, Gamma-glutamyl-gamma-aminobutyraldehyde dehydrogenase (P23883; experimental; PMID:18668238)

Literature: PMID:18668238, PMID:25409630, PMID:24980850
